Membrane primary amine oxidase (gene AOC3, UniProt Q9TTK6, BMDBP00095)

Organism: Bos taurus
Type: enzyme
EC: 1.4.3.21
General function: Secondary metabolites biosynthesis, transport and catabolism
Specific function: Cell adhesion protein that participates in lymphocyte recirculation by mediating the binding of lymphocytes to peripheral lymph node vascular endothelial cells in an L-selectin-independent fashion. Has a monoamine oxidase activity (By similarity).

Reactions:
1,3-Diaminopropane + Oxygen + Water => 3-Aminopropionaldehyde + Ammonia + Hydrogen peroxide
Histamine + Water + Oxygen => Imidazole-4-acetaldehyde + Ammonia + Hydrogen peroxide
Tyramine + Water + Oxygen => Homovanillin + Hydrogen peroxide + Ammonia

Associated metabolites:
Calcium; Copper; Quinone; Topaquinone